Reaction: formate + NADP(+) + estrone + 2 H2O = androst-4-ene-3,17-dione + 2 O2 + NADPH
Mass and charge balanced.
Compounds:
- formate (MNXM39; chebi:15740), CHO2, charge -1, SMILES [H]C(=O)[O-]
- NADP(+) (MNXM5; chebi:58349), C21H25N7O17P3, charge -3, SMILES NC(=O)C1=CC=C[N+]([C@@H]2O[C@H](COP(=O)([O-])OP(=O)([O-])OC[C@H]3O[C@@H](N4C=NC5=C4N=CN=C5N)[C@H](OP(=O)([O-])[O-])[C@@H]3O)[C@@H](O)[C@H]2O)=C1
- estrone (MNXM734122; chebi:17263), C18H22O2, charge 0, SMILES C[C@]12CC[C@@H]3C4=C(C=C(O)C=C4)CC[C@H]3[C@@H]1CCC2=O
- H2O (WATER; mnx:WATER), H2O, charge 0, SMILES [H]O[H]
- androst-4-ene-3,17-dione (MNXM730402; chebi:16422), C19H26O2, charge 0, SMILES C[C@]12CCC(=O)C=C1CC[C@@H]1[C@@H]2CC[C@]2(C)C(=O)CC[C@@H]12
- O2 (MNXM735438; chebi:15379), O2, charge 0, SMILES O=O
- NADPH (MNXM738702; chebi:57783), C21H26N7O17P3, charge -4, SMILES NC(=O)C1=CN([C@@H]2O[C@H](COP(=O)([O-])OP(=O)([O-])OC[C@H]3O[C@@H](N4C=NC5=C4N=CN=C5N)[C@H](OP(=O)([O-])[O-])[C@@H]3O)[C@@H](O)[C@H]2O)C=CC1

The same reaction in each source database:
- BiGG: 2 H2O H2O + Nicotinamide adenine dinucleotide phosphate + Estrone cytosol + Formate = Nicotinamide adenine dinucleotide phosphate - reduced + 2 O2 O2 + Androst-4-ene-3,17-dione
- VMH: 2 O2 + Nicotinamide adenine dinucleotide phosphate - reduced + androst-4-ene-3,17-dione => 2 Water + Nicotinamide adenine dinucleotide phosphate + estrone + Formate

Names: Aromatase

Source identifiers: BiGG P45019A1r, VMH P45019A1r
MetaNetX MNXR102259
